Vancomycin Drug Metabolism Action Pathway (PW144631)

Organism: Homo sapiens
Category: Drug Action

Compounds and other labels in the diagram
Vancomycin